# L-alanine---L-anticapsin ligase
EC 6.3.2.49
Class: Ligases > Forming carbon-nitrogen bonds > Acid-D-amino-acid ligases (peptide synthases)
Systematic name: L-alanine:L-anticapsin ligase (ADP-forming)
Also called: BacD; alanine-anticapsin ligase; L-Ala-L-anticapsin ligase; ywfE (gene name)

Reaction:
* ATP + L-alanine + L-anticapsin = ADP + phosphate + bacilysin

Reactions in KEGG:
* L-Anticapsin + L-Alanine + ATP <=> Bacilysin + Orthophosphate + ADP (R11064)

Substrates:
* ATP; L-alanine; L-anticapsin

Products:
* ADP; phosphate; bacilysin

Pathways:
* Biosynthesis of various antibiotics (map00998)
* Metabolic pathways (map01100)
* Biosynthesis of secondary metabolites (map01110)

Comment:
* The enzyme, characterized from the bacterium Bacillus subtilis, is involved in the biosynthesis of the nonribosomally synthesized dipeptide antibiotic bacilysin, composed of L-alanine and L-anticapsin. The enzyme requires Mg2+ or Mn2+ for activity, and has a broad substrate specificity in vitro [1].

Orthologs:
* L-alanine-L-anticapsin ligase (bacD, K13037)

History:
* EC 6.3.2.49 created 2006 as EC 6.3.2.28, transferred 2015 to EC 6.3.2.49

References:
* Tabata K et al. ywfE in Bacillus subtilis codes for a novel enzyme, L-amino acid ligase. J Bacteriol 187:5195-202 (2005) PMID:16030213
* Tsuda T et al. Crystallization and preliminary X-ray diffraction analysis of Bacillus subtilis YwfE, an L-amino-acid ligase. Acta Crystallogr Sect F Struct Biol Cryst Commun 68:203-6 (2012) PMID:22298000
* Shomura Y et al. Structural and enzymatic characterization of BacD, an L-amino acid dipeptide ligase from Bacillus subtilis. Protein Sci 21:707-16 (2012) PMID:22407814
* Parker JB and Walsh CT. Action and timing of BacC and BacD in the late stages of biosynthesis of the dipeptide antibiotic bacilysin. Biochemistry 52:889-901 (2013) PMID:23317005
